Organism: Homo sapiens

Steps (the source gives no order; links and order are inferred where one step's product is used by another):

1. Complex assembly
Reaction: 2 IKK alpha (CHUK) -> IKK alpha homodimer
Takes place in: cytoplasm
Where:
  IKK alpha homodimer = complex of 2 IKK alpha (CHUK)
Next: step 2

2.
Reaction: IKK alpha homodimer -> IKK alpha homodimer {active}
Takes place in: cytoplasm
Catalyst: NIK (MAP3K14) {active}
Where:
  IKK alpha homodimer {active} = complex of 2 IKK alpha (CHUK) {O-phospho-L-serine at 176, O-phospho-L-serine at 180}
References, PMID: 11239468, 9520446, 12556537
Next: step 4

3. Complex assembly
Reaction: NF kappa B2 p100 (NFKB2) + RelB {O-phospho-L-serine at 368} -> NF kappa B2 p100/RelB {inactive, form 3}
Takes place in: cytoplasm
Where:
  NF kappa B2 p100/RelB {inactive, form 3} = complex of NF kappa B2 p100 (NFKB2), RelB {O-phospho-L-serine at 368}
References, PMID: 12874295
Next: step 4

4.
Reaction: NF kappa B2 p100/RelB {inactive, form 3} -> NF kappa B2 p100/RelB {inactive, form 1}
Takes place in: cytoplasm
Catalyst: NIK (MAP3K14) {active} | IKK alpha homodimer {active}
Where:
  NF kappa B2 p100/RelB {inactive, form 1} = complex of NF kappa B2 p100 (NFKB2) {O-phospho-L-serine at 99, O-phospho-L-serine at 108, O-phospho-L-serine at 115, O-phospho-L-serine at 123, O-phospho-L-serine at 866, O-phospho-L-serine at 870, O-phospho-L-serine at 872}, RelB {O-phospho-L-serine at 368}
References, PMID: 11239468, 15140882, 11687592
Next: step 5

5.
Reaction: NF kappa B2 p100/RelB {inactive, form 1} -> NF kappa B2 p100/RelB {inactive, form 2}
Takes place in: cytoplasm
Catalyst: beta TrCP1/SCF ubiquitin ligase complex
Where:
  NF kappa B2 p100/RelB {inactive, form 2} = complex of NF kappa B2 p100 (NFKB2) {O-phospho-L-serine at 99, O-phospho-L-serine at 108, O-phospho-L-serine at 115, O-phospho-L-serine at 123, ubiquitinylated lysine at 856, O-phospho-L-serine at 866, O-phospho-L-serine at 870, O-phospho-L-serine at 872}, RelB {O-phospho-L-serine at 368}
  beta TrCP1/SCF ubiquitin ligase complex = complex of SCF ubiquitin ligase complex, beta TrCP1 (BTRC)
References, PMID: 15140882, 15677466, 11994270, 14676825
Next: step 6

6.
Reaction: NF kappa B2 p100/RelB {inactive, form 2} -> NF kappa B2 p52/RelB {active}
Takes place in: cytoplasm
Activators (+): the process proteasomal ubiquitin-dependent protein catabolic process
Where:
  NF kappa B2 p52/RelB {active} = complex of NF kappa B2 p52 (NFKB2), RelB {O-phospho-L-serine at 368}
Next: step 7

7. Transport
Reaction: NF kappa B2 p52/RelB {active} [cytoplasm] -> NF kappa B2 p52/RelB {active} [nucleus]
Next: regulation of B cell activation

8. Complex assembly
Reaction: NF kappa B1 p50 (NFKB1) + RelB {O-phospho-L-serine at 368} [cytoplasm] -> NF kappa B1 p50/RelB {inactive} [cytoplasm]
Where:
  NF kappa B1 p50/RelB {inactive} = complex of NF kappa B1 p50 (NFKB1), RelB {O-phospho-L-serine at 368}
Next: step 9

9. Transport with reaction
Reaction: NF kappa B1 p50/RelB {inactive} [cytoplasm] -> NF kappa B1 p50/RelB {active} [nucleus]
Where:
  NF kappa B1 p50/RelB {active} = complex of NF kappa B1 p50 (NFKB1), RelB {O-phospho-L-serine at 368}

Genes (6): BTRC, CHUK, MAP3K14, NFKB1, NFKB2, RELB

Pathway: Alternative NF-kappaB pathway
NCI-Nature Pathway Interaction Database nfkappabalternativepathway

Outcomes:
- regulation of B cell activation: activators (+): NF kappa B2 p52/RelB {active}